Pathway figure: MetScape network for valine, leucine, and isoleucine degradation pathway
Paper: Metabolomics and Diabetes: Analytical and Computational Approaches. Kelli M. Sas, et al. Diabetes. 2015 Mar;64(3):718-732. PMC4338589, F4

Caption: MetScape network for valine, leucine, and isoleucine degradation pathway. A: The metabolites are shown as pink hexagons. The metabolites that were experimentally measured by Wang et al. () are shown in red. Green border shows significant metabolites. Gene expression data from Mootha et al. () were superimposed on the metabolic network. Gene nodes are blue; the size of the node represents the direction of the change. Dark blue color is reserved for genes from enriched pathways. Gray nodes represent the reactions, and green nodes are enzymes. B: A zoomed in view of the same network, where MetDisease was used to annotate the metabolites with MeSH disease terms. The lower part of the figure shows the portion of MeSH tree. When diabetes mellitus is selected, the related metabolites (in this case valine) are selected. Additional information can be obtained by right-clicking on metabolite node. The insert on the right shows the list of publications that support the connection between the metabolite and the MeSH term.
